Organism: Homo sapiens
Source: HGNC, mainclass

Members (7):
ERCC2, ERCC3, GTF2H1, GTF2H2, GTF2H3, GTF2H4, GTF2H5

Category: General transcription factor IIH complex subunits